Piptanthine
KEGG compound C10779

Properties
* Formula: C20H35N3
* Exact mass: 317.2831
* Mol weight: 317.51

Cross-references
* CAS: 7344-67-4
* PubChem: 12962
* KNApSAcK: C00002232
* NIKKAJI: J13.910F
